RLR signaling pathway
Targeting pattern recognition receptors for cancer therapy: Mechanisms and strategies. Dengjie Ouyang, et al. Acta Pharm Sin B. 2025 Nov;15(11). PMC12648050, F3

RLR signaling pathway. RIG-I and MDA5 detect viral RNA, leading to the exposure of their CARD domains, which interact with MAVS on the mitochondrial membrane. This triggers downstream signaling pathways that activate NF-κB and IRF3/7, driving the production of type I interferons and enhancing antiviral immune responses. CARD, caspase activation and recruitment domain; LGP2, laboratory of genetics and physiology 2; RIG-I, retinoic acid-inducible gene 1; RLR, RIG-I-like receptor; MDA5, melanoma differentiation-associated gene 5; MAVS, mitochondrial antiviral signaling protein; IκB, inhibitor of NF-κB; IKK, IκB kinase; NF-κB, nuclear factor-κB; TBK1, TANK-binding kinase 1; IFN, interferon; IRF, IFN regulatory factor

Automatic matches of the figure's words to Homo sapiens gene names (unchecked): MAVS, IRF3, IRF7
